Cyp8b1, cytochrome P450, family 8, subfamily b, polypeptide 1 (Mus musculus)

Lipid-related gene in the LIPID MAPS Proteome Database (LMP004100). Gene ID 13124. UniProt O88962.

Synonyms: -
Alternate names: 7-alpha-hydroxycholest-4-en-3-one 12-alpha-hydroxylase; CYPVIIIB1; cytochrome P450 8B1; sterol 12-alpha-hydrolase; sterol 12-alpha-hydroxylase; cytochrome P450, 8b1, sterol 12 alpha-hydrolase; 7-alpha-hydroxy-4-cholesten-3-one 12-alpha-hydroxylase
Map Location: 9 F4 9 72.73 cM
EC Number: 1.14.13.95
Catalytic Activity: 7-alpha-hydroxycholest-4-en-3-one + NADPH + O(2) = 7-alpha,12-alpha-dihydroxycholest-4-en-3-one + NADP(+) + H(2)O.
Cofactor: Name=heme; Xref=ChEBI:CHEBI:30413; Evidence={ECO:0000250};
Function: Involved in bile acid synthesis and is responsible for the conversion of 7 alpha-hydroxy-4-cholesten-3-one into 7 alpha, 12 alpha-dihydroxy-4-cholesten-3-one. Responsible for the balance between formation of cholic acid and chenodeoxycholic acid. Has a rather broad substrate specificity including a number of 7-alpha- hydroxylated C27 steroids.
Similarity: Belongs to the cytochrome P450 family. {ECO:0000305}.
Subcellular Location: Endoplasmic reticulum membrane; Single-pass membrane protein. Microsome membrane; Single-pass membrane protein.
Tissue Specificity: Expressed in liver.
KEGG pathways: PPAR signaling pathway; Primary bile acid biosynthesis
GO function: 7alpha-hydroxycholest-4-en-3-one 12alpha-hydroxylase activity (IEA); heme binding (IBA); iron ion binding (IEA); sterol 12-alpha-hydroxylase activity (IBA)
GO process: lipid metabolic process (IBA)
GO component: endoplasmic reticulum (IBA); integral component of membrane (IEA)
Domains: Cytochrome P450; Cytochrome P450, E-class, group IV; Cytochrome P450, cholesterol 7-alpha-monooxygenase-type